Operon: ypzJ to sipS operon
Species: Bacillus subtilis 168
Database: SubtiWiki

Genes in order:
1. ypzJ (BSU_23328): unknown
2. sipS (BSU_23310): signal peptidase I
